EC 3.1.3.9: glucose-6-phosphatase

Class: Hydrolases (EC 3.-.-.-) > Acting on ester bonds (EC 3.1.-.-) > Phosphoric monoester hydrolases (EC 3.1.3.-)
Reaction catalysed:
- D-glucose 6-phosphate + H2O = D-glucose + phosphate
Rhea reactions: D-glucose 6-phosphate + H2O = D-glucose + phosphate (RHEA:16689); alpha-D-glucose 6-phosphate + H2O = alpha-D-glucose + phosphate (RHEA:44904)
Comments:
- Wide distribution in animal tissues.
- Also catalyzes potent transphosphorylations from carbamoyl phosphate, hexose phosphates, diphosphate, phosphoenolpyruvate and nucleoside di- and triphosphates, to D-glucose, D-mannose, 3-methyl-D-glucose, or 2-deoxy-D-glucose (cf. EC 2.7.1.62, EC 2.7.1.79 and EC 3.9.1.1).
Pathways recorded on its proteins:
- Carbohydrate biosynthesis; gluconeogenesis (15)

Swiss-Prot proteins (15 in 9 organisms):
- Bos taurus (Bovine): G6PC1 (Q29RU6), G6PC3 (Q148G2)
- Canis lupus familiaris (Dog) (Canis familiaris): G6PC1 (O19133)
- Danio rerio (Zebrafish) (Brachydanio rerio): g6pc3 (A1A5Z0)
- Felis catus (Cat) (Felis silvestris catus): G6PC1 (Q19KA1)
- Haplochromis nubilus (Blue Victoria mouthbrooder) (Tilapia nubila): g6pc1 (O42153)
- Haplochromis xenognathus (Lake Victoria cichlid) (Ptyochromis xenognathus): g6pc1 (O42154)
- Homo sapiens (Human): G6PC1 (P35575), G6PC2 (Q9NQR9), G6PC3 (Q9BUM1)
- Mus musculus (Mouse): G6pc1 (P35576), G6pc2 (Q9Z186), G6pc3 (Q6NSQ9)
- Rattus norvegicus (Rat): G6pc1 (P43428), G6pc3 (Q6AZ83)
